ERMN
Organism: Homo sapiens
Identifier: Q8TAM6
Protein name: Ermin

Regulation collected from pathway and interaction resources:
- FOXP3 (Forkhead box protein P3) regulates transcription of ERMN [HTRIdb; PMID 20554955]
- NKX2-2 (Homeobox protein Nkx-2.2) induces transcription of ERMN [ExTRI, SIGNOR; PMID 21221725]

Intercellular roles and location: intracellular